A human disease entry

Genes:
  KRAS (mutation) (KRAS proto-oncogene, GTPase)
  HRAS (mutation) (HRas proto-oncogene, GTPase)
  NRAS (mutation) (NRAS proto-oncogene, GTPase)

The disease described above: Angiosarcoma
KEGG disease H01666
Category: Cancer

Angiosarcomas are rare, generally aggressive, malignant mesenchymal tumours of vascular origin and constitute less than 1% of all sarcomas. Their most frequent site of origin is the head and neck, especially the scalp, of elderly men. Angiosarcomas are likely derived from vascular endothelial cells, possibly resulting from aberrant angiogenesis. Studies have shown relatively increased expression of vascular endothelial growth factor (VEGF) and its receptors (VEGFr1-3) in human angiosarcoma. The most common gene mutation in angiosarcomas is KRAS as well as other RAS mutations. Activation of the RAS pathway is often tumorigenic. Although immortalised murine endothelial cells form benign haemangiomas in vivo, the addition of activated HRAS produces rapidly growing, poorly differentiated angiosarcomas.

Parent group:
  Solid tumor
  Soft tissue sarcomas

Classification:
  Human diseases in ICD-11 classification > 02 Neoplasms > Malignant neoplasms, except primary neoplasms of lymphoid, haematopoietic, central nervous system or related tissues > Malignant neoplasms, stated or presumed to be primary, of specified sites, except of lymphoid, haematopoietic, central nervous system or related tissues > Malignant mesenchymal neoplasms > 2B56  Angiosarcoma, primary site

Cross-references:
  ICD-11: 2B56
  MeSH: D006394

References:
  Tanioka M et al. Angiosarcoma of the scalp: absence of vascular endothelial cadherin in primary and metastatic lesions. Br J Dermatol 144:380-3 (2001) PMID:11251578 [drug]
  Letsa I et al. Angiosarcoma of the face and scalp: effective systemic treatment in the older patient. J Geriatr Oncol 5:276-80 (2014) PMID:24685486 [drug]
  Patel SH et al. Angiosarcoma of the scalp and face: the Mayo Clinic experience. JAMA Otolaryngol Head Neck Surg 141:335-40 (2015) PMID:25634014 [carcinogen]
  Young RJ et al. Angiosarcoma. Lancet Oncol 11:983-91 (2010) PMID:20537949 [gene, marker, carcinogen]
  Huntington JT et al. Angiosarcoma: A rare malignancy with protean clinical presentations. J Surg Oncol 111:941-50 (2015) doi:10.1002/jso.23918
  Antonescu C. Malignant vascular tumors--an update. Mod Pathol 27 Suppl 1:S30-8 (2014) PMID:24384851 [marker]
  Sullivan HC et al. The utility of ERG, CD31 and CD34 in the cytological diagnosis of angiosarcoma: an analysis of 25 cases. J Clin Pathol 68:44-50 (2015) PMID:25352641 [marker]
  Ohguri T et al. Angiosarcoma of the scalp treated with curative radiotherapy plus recombinant interleukin-2 immunotherapy. Int J Radiat Oncol Biol Phys 61:1446-53 (2005) PMID:15817349 [drug]
